YDR433W (SGD:S000002841)
Organism: Saccharomyces cerevisiae S288C
Type: Gene Ontology causal activity model

Annotated activities:
- YDR433W acts in DNA damage response [high throughput mutant phenotypic: PMID 12482937]
- YDR433W has no recorded molecular function [no data found: GO_REF:0000015]
Other statements:
- YDR433W has no recorded location [no data found: GO_REF:0000015]